hypothetical protein (PA2761)

Organism: Pseudomonas aeruginosa PAO1
Location: Unknown
General function: sarcosine catabolic process
Specific function: glycine betaine-transporting ATPase activity

Gene Ontology
Function: glycine betaine-transporting ATPase activity
Process: sarcosine catabolic process